PUS5 (SGD:S000004155)
Organism: Saccharomyces cerevisiae S288C
Type: Gene Ontology causal activity model

Annotated activities:
- PUS5 acts in rRNA modification [mutant phenotype: PMID 10756195]
- PUS5 acts in pseudouridine synthesis [mutant phenotype: PMID 10756195]
- PUS5 has pseudouridylate synthase activity [mutant phenotype: PMID 10756195]
Other statements:
- PUS5 (located in mitochondrion) [mutant phenotype: PMID 10756195]